Txn1: innate immunity interactions
Curated in InnateDB. Organism: Mus musculus.

Txnip physically associates with Txn1 (physical association). anti bait coimmunoprecipitation, blood, PMID 23994575